Pathway figure: Regulatory network diagram of the floral pathway in C
Paper: Transcriptome and Endogenous Hormones Reveal the Regulatory Mechanism of Flower Development in Camellia azalea. Jian Xu, et al. Plants (Basel). 2025 Aug;14(15). PMC12348097, F5

Caption: Regulatory network diagram of the floral pathway in C. azalea. Expression heatmap based on transcriptome sequencing data using the FPKM values of some key genes screened, with high expression in green and low expression in brown. Arrows indicate promotion, and horizontal lines indicate repression. Different colored dashed boxes indicate different pathways or types of key genes
